Organism: Homo sapiens
Category: Metabolic

Summary:
Metabolites of Minaprine are predicted with biotransformer.

Proteins:
Cytochrome P450 3A4 (CYP3A4, P08684)

Compounds and other labels in the diagram:
Liver; Minaprine

References:
PMID 35536252, PMID 11181494, PMID 3460094, PMID 3267210

Pathway: Minaprine Predicted Metabolism Pathway (SMP0174764, PW176442)